RHEA:77427: benzaldehyde + hydrogen cyanide = (S)-mandelonitrile

Left side:
- benzaldehyde: CHEBI:17169; formula C7H6O, charge 0; SMILES O=Cc1ccccc1
- hydrogen cyanide: CHEBI:18407; formula CHN, charge 0; SMILES C#N
Right side:
- (S)-mandelonitrile: CHEBI:36941; formula C8H7NO, charge 0; SMILES N#C[C@@H](O)c1ccccc1
Reaction SMILES (left to right): [H]C(=O)C1=CC=CC=C1.C#N>>N#C[C@@H](O)C1=CC=CC=C1
Status: approved, chemically balanced.
Gene Ontology function: GO:0052892 aromatic (S)-hydroxynitrile lyase activity
Comment: Published in: Förster S., Roos J., Effenberger F., Wajant H. and Sprauer A. The first recombinant hydroxynitrile lyase and its application in the synthesis of (S)-cyanohydrins. Angew. Chem. Int. Ed. Engl. 35:437-439 (1996) DOI=10.1002/anie.199604371 Schmidt, M., Herve, S., Klempier, N. and Griengl, H. Preparation of optically active cyanohydrins using the (S)-hydroxynitrile lyase from Hevea brasiliensis. Tetrahedron 52 (1996) 7833–7840 DOI=10.1016/0040-4020(96)00354-7 Klempier N., Griengl H. Aliphatic (S)-cyanohydrins by enzyme catalyzed synthesis. Tetrahedron Lett. 34:4769-4772 (1993) DOI=10.1016/S0040-4039(00)74084-6
Specific form of: an aromatic (S)-hydroxynitrile = an aromatic aldehyde + hydrogen cyanide (RHEA:54660)

Enzymes curated in Swiss-Prot (2 proteins, 2 organisms):
- Hevea brasiliensis (Para rubber tree) (Siphonia brasiliensis): HNL, (S)-hydroxynitrile lyase (P52704; experimental; PMID:14998991, PMID:8621461, PMID:9094745)
- Manihot esculenta (Cassava) (Jatropha manihot): HNL, (S)-hydroxynitrile lyase (P52705; experimental; PMID:11742123)
